Reaction: H2O + Maltopentaose <-> alpha-D-Glucose + Maltotetraose (SABIO-RK)

Apis mellifera: alpha-glucosidase (EC 3.2.1.20), Q17058. Source: Purification and substrate specificity of honeybee, Apis mellifera L., alpha-glucosidase III (PMID 11515546).
  Maltopentaose + H2O => Maltotetraose + alpha-D-Glucose; rate law Michaelis-Menten; pH 5.5, 35 °C; kcat 8.12 s^-1, Km(Maltopentaose) 0.063 M, concentration(unknown compound) 0.006 mg/ml, Vmax 0.0215 g/(s g, concentration(Maltopentaose) 0.01 to 0.04 M, kcat/Km(Maltopentaose) 129 M^-1 s^-1
Aspergillus nidulans: alpha-glucosidase (EC 3.2.1.20).
  H2O + Maltopentaose => alpha-D-Glucose + Maltotetraose; rate law Michaelis-Menten; recombinant; pH 5.5, 45 °C; kcat/Km(Maltopentaose) 4.6e+04 M^-1 s^-1, Km(Maltopentaose) 0.00096 M, kcat 44 s^-1
Mortierella alliacea: alpha-glucosidase (EC 3.2.1.20), agdA (Q876Z7). Source: Purification and characterization of a novel fungal alpha-glucosidase from Mortierella alliacea with high starch-hydrolytic activity (PMID 12506981).
  Maltopentaose + H2O => Maltotetraose + alpha-D-Glucose; rate law Michaelis-Menten; pH 5, 37 °C; Vmax 0.09267 g/(s g, Km(Maltopentaose) 0.0028 M, concentration(unknown compound) 0.0082 mg/ml, kcat 47.3 s^-1, kcat/Km(Maltopentaose) 1.67e+04 M^-1 s^-1
Oryctolagus cuniculus: alpha-glucosidase (EC 3.2.1.20).
  H2O + Maltopentaose => alpha-D-Glucose + Maltotetraose; rate law Substrate inhibition; pH 7, 37 °C; Ki(Maltopentaose) 0.007 M, Vmax/Km(Maltopentaose) 0.01067 s^-1, Km(Maltopentaose) 0.00022 ± 1e-05 M, Vmax 2.333e-06 ± 1.667e-07 M s^-1